# Palmoplantar keratoderma, Nagashima type
KEGG disease H02264
Category: Congenital malformation

Palmoplantar keratoderma Nagashima type (PPKN) is an autosomal recessive nonsyndromic diffuse palmoplantar keratosis characterized by diffuse hyperkeratosis with redness, expanding on to the dorsal surfaces of the palms and feet and the Achilles tendon area. Its clinical manifestations are similar to but milder than those of mal de Meleda. It has been reported that mutations in SERPINB7, encoding a member of the serine protease inhibitor, cause PPKN.

Genes:
  SERPINB7 (serpin family B member 7)

Parent group:
  Non-epidermolytic palmoplantar keratoderma
  Palmoplantar keratoderma

Classification:
  Human diseases in ICD-11 classification > 14 Diseases of the skin > Genetic or developmental disorders affecting the skin > EC20  Genetic disorders of keratinisation

Cross-references:
  ICD-11: EC20.30
  OMIM: 615598

References:
  Kabashima K et al. "Nagashima-type" keratosis as a novel entity in the palmoplantar keratoderma category. Arch Dermatol 144:375-9 (2008) doi:10.1001/archderm.144.3.375
  Kubo A et al. Mutations in SERPINB7, encoding a member of the serine protease inhibitor superfamily, cause Nagashima-type palmoplantar keratosis. Am J Hum Genet 93:945-56 (2013) doi:10.1016/j.ajhg.2013.09.015
